A compound

Properties
* Formula: C11H11NO2
* Exact mass: 189.0790
* Mol weight: 189.21

This compound is 1,3-Dimethyl-6,8-isoquinolinediol.
KEGG compound C12345

Cross-references
* PubChem: 582735
* ChEBI: 31039
* J-GLOBAL: J2.781.925G
